ptk7b (ZFIN:ZDB-GENE-101124-3)
Organism: Danio rerio
Type: Gene Ontology causal activity model

Annotated activities:
- ptk7b acts causally upstream of or within convergent extension [mutant phenotype: PMID 20837484]